Reaction: Octanoyl-ACP (MNXM728540) + Lipoyl-Protein (MNXM741257) = ACP (MNXM740696) + a [lipoyl-carrier protein] N6-octanoyl-L-lysine (MNXM8958)
Not balanced or not checked.
Compounds:
- Octanoyl-ACP (MNXM728540; seedM:cpd11470)
- Lipoyl-Protein (MNXM741257; seedM:cpd27417)
- ACP (MNXM740696; seedM:cpd11493)
- a [lipoyl-carrier protein] N6-octanoyl-L-lysine (MNXM8958; metacycM:Octanoylated-domains), C14H26N2O2*2, charge 0, SMILES [*]N[C@@H](CCCCNC(=O)CCCCCCC)C([*])=O

The same reaction in each source database:
- ModelSEED: Octanoyl-ACP + Lipoyl-Protein = ACP + Octanoylated-domains

Names: LipB; RXN0-947.c; lipoate/octanoate transferase; lipoyl (octanoyl)-[acyl-carrier-protein]-protein N-lipoyltransferase; lipoyl (octanoyl)-acyl carrier protein:protein transferase; lipoyl(octanoyl) transferase; lipoyl(octanoyl)transferase; lipoyltransferase; octanoyl-[acyl carrier protein]-protein N-octanoyltransferase; octanoyl-[acyl-carrier protein]:protein N-octanoyltransferase; octanoyl-[acyl-carrier-protein]:protein N-octanoyltransferase
EC numbers: 2.3.1.181 (lipoyl(octanoyl) transferase)
Source identifiers: ModelSEED rxn26482
MetaNetX MNXR177768
